# (Gal)1 (Glc)5
KEGG glycan G06856

Properties:
- Mass: 990.9
- Composition: (Gal)1 (Glc)5
